# Glyceraldehyde-3-phosphate dehydrogenase A (gapA, b1779, UniProt P0A9B2); also called GAPDH-A

Organism: Escherichia coli K-12 MG1655
EC: 1.2.1.12
Location: Cytoplasm
General function: Involved in oxidoreductase activity, acting on the aldehyde or oxo group of donors, NAD or NADP as acceptor
Specific function: D-glyceraldehyde 3-phosphate + phosphate + NAD(+) = 3-phospho-D-glyceroyl phosphate + NADH

## Pathways
Carbon fixation in photosynthetic organisms (ec00710); Glycolysis / Gluconeogenesis (ec00010); Metabolic pathways (eco01100); Microbial metabolism in diverse environments (ec01120)

## Reactions
D-Glyceraldehyde 3-phosphate + NAD + Phosphate => Glyceric acid 1,3-biphosphate + NADH + Hydrogen ion
Glyceric acid 1,3-biphosphate + NADH + Hydrogen ion => NAD + Phosphate + D-Glyceraldehyde 3-phosphate

## Metabolites
3-phospho-D-glyceroyl phosphate; 4-Phospho-D-erythronate; D-Erythrose 4-phosphate; D-Glyceraldehyde 3-phosphate; Glyceric acid 1,3-biphosphate; Hydrogen ion; Inorganic phosphate; NAD; NADH; Phosphate; Water

## Gene Ontology
Function: binding; catalytic activity; glyceraldehyde-3-phosphate dehydrogenase activity; NAD or NADH binding; nucleotide binding; oxidoreductase activity; oxidoreductase activity, acting on the aldehyde or oxo group of donors; oxidoreductase activity, acting on the aldehyde or oxo group of donors, NAD or NADP as acceptor
Process: alcohol metabolic process; glucose metabolic process; hexose metabolic process; metabolic process; monosaccharide metabolic process; oxidation reduction; small molecule metabolic process

## References
PMID 9097039, PMID 9278503, PMID 2990926, PMID 2124629, PMID 8636984, PMID 7896119, PMID 16738553, PMID 9298646, PMID 1862091, PMID 2659073, PMID 10978154, PMID 18723842